ModelSEED biochemistry: EC 3.2.1 (part 2 of 6)

843 reactions.

rxn38368 | RXN-2103.e | H2O <=> 1-4-alpha-D-galacturonosyl | EC 3.2.1.15; MetaCyc RXN-2103; also called (1->4)-alpha-D-galacturonan glycanohydrolase; endo-D-galacturonase; endo-polygalacturonase; endogalacturonase; not balanced as written (MI:C:18/H:19/O:16/R:2|CI:-3); obsolete duplicate of rxn23770, rxn23771, rxn38369
rxn38369 | RXN-2103.n | H2O <=> 1-4-alpha-D-galacturonosyl | EC 3.2.1.15; MetaCyc RXN-2103; also called (1->4)-alpha-D-galacturonan glycanohydrolase; endo-D-galacturonase; endo-polygalacturonase; endogalacturonase; not balanced as written (MI:C:18/H:19/O:16/R:2|CI:-3); obsolete duplicate of rxn23770, rxn23771, rxn38368
rxn17945 | 1,4-N-acetylmuramidase | H2O + Peptidoglycans <=> N-Acetyl-D-glucosamine + Peptidoglycan-With-Cleaved-Nac | EC 3.2.1.17; MetaCyc 3.2.1.17-RXN; also called L-7001; N,O-diacetylmuramidase; PR1-lysozyme; globulin G; not balanced as written (MI:C:12/H:18/N:-9/O:-13/P:2/R:-3|CI:-2)
rxn42787 | unnamed reaction | H2O + Peptidoglycans <=> N-Acetyl-D-glucosamine + NAcMur-Peptide-Undecaprenols | EC 3.2.1.17; MetaCyc 3.2.1.17-RXN; not balanced as written (MI:C:16/H:28/N:-8/O:-13/P:2/R:-3|CI:-1)
rxn02821 | Acylneuraminyl hydrolase | Neu5Ac + Cerebroside <=> H2O + GM4 | EC 3.2.1.18; KEGG R04018, R06147
rxn03465 | Acylneuraminyl hydrolase | Neu5Ac + GT1b <=> H2O + GQ1 | EC 3.2.1.18; KEGG R05115; Rhea 48156, 48157, 48158, 48159
rxn03467 | R05117 | H2O + GT1b <=> Neu5Ac + GD1b | EC 3.2.1.18; KEGG R05117, R05998; Rhea 47860, 47861, 47862, 47863
rxn06394 | R03491 | Neu5Ac + LacCer <=> H2O + GM3 | EC 3.2.1.18; KEGG R03491, R05999; Rhea 47900, 47901, 47902, 47903
rxn06752 | R04634 | H2O + GM2 <=> Neu5Ac + GA2 | EC 3.2.1.18; KEGG R04634, R06012; Rhea 48068, 48069, 48070, 48071
rxn06760 | R04650 | Neu5Ac + GM1 <=> H2O + GD1a | EC 3.2.1.18; KEGG R04650, R06253; Rhea 47856, 47857, 47858, 47859
rxn07009 | rxn07009 | H2O => Neu5Ac | EC 3.2.1.18; not balanced as written (MI:C:-11/H:-16/N:-1/O:-8|CI:1)
rxn15404 | R03491 | LacCer + N-Acetyl-alpha-neuraminate <=> H2O + GM3 | EC 3.2.1.18; KEGG R03491, R05999
rxn15405 | R03491 | LacCer + N-Acetyl-beta-neuraminate <=> H2O + GM3 | EC 3.2.1.18; KEGG R03491, R05999
rxn15442 | R06147 | Cerebroside + N-Acetyl-alpha-neuraminate <=> H2O + GM4 | EC 3.2.1.18; KEGG R04018, R06147; also called Acylneuraminyl hydrolase
rxn15443 | R06147 | Cerebroside + N-Acetyl-beta-neuraminate <=> H2O + GM4 | EC 3.2.1.18; KEGG R04018, R06147; also called Acylneuraminyl hydrolase
rxn15485 | R06012 | H2O + GM2 <=> GA2 + N-Acetyl-alpha-neuraminate | EC 3.2.1.18; KEGG R04634, R06012
rxn15486 | R06012 | H2O + GM2 <=> GA2 + N-Acetyl-beta-neuraminate | EC 3.2.1.18; KEGG R04634, R06012
rxn15487 | R06253 | GM1 + N-Acetyl-alpha-neuraminate <=> H2O + GD1a | EC 3.2.1.18; KEGG R04650, R06253
rxn15488 | R06253 | GM1 + N-Acetyl-beta-neuraminate <=> H2O + GD1a | EC 3.2.1.18; KEGG R04650, R06253
rxn15515 | Acylneuraminyl hydrolase | GT1b + N-Acetyl-alpha-neuraminate <=> H2O + GQ1 | EC 3.2.1.18; KEGG R05115
rxn15516 | Acylneuraminyl hydrolase | GT1b + N-Acetyl-beta-neuraminate <=> H2O + GQ1 | EC 3.2.1.18; KEGG R05115
rxn15517 | R05998 | H2O + GT1b <=> GD1b + N-Acetyl-alpha-neuraminate | EC 3.2.1.18; KEGG R05117, R05998
rxn15518 | R05998 | H2O + GT1b <=> GD1b + N-Acetyl-beta-neuraminate | EC 3.2.1.18; KEGG R05117, R05998
rxn17946 | neuraminidase | H2O + Sialyloligosaccharides <=> Neu5Ac + Oligosaccharides | EC 3.2.1.18; MetaCyc 3.2.1.18-RXN; also called acetylneuraminidase; acetylneuraminyl hydrolase; alpha-neuraminidase; exo-alpha-sialidase; not balanced as written (CPDFORMERROR)
rxn00022 | maltose glucohydrolase | H2O + Maltose => 2 D-Glucose | EC 3.2.1.20; dG'0 -3.4 +/- 0.1 kcal/mol (openTECR); KEGG R00028, R06084; MetaCyc RXN-15910; BiGG FSP2_1, MAL12, MAL32, MALT, YGR287C, YIL172C; also called Probable alpha-glucosidase FSP2; alpha-D-Glucoside glucohydrolase; alpha-glucosidase
rxn07037 | rxn07037 | H2O => D-Glucose + D-Fructose | EC 3.2.1.20; dG'0 -169.1 +/- 1.6 kcal/mol (dGPredictor); not balanced as written (MI:C:12/H:22/O:11)
rxn15010 | maltose glucohydrolase | H2O + alpha-Maltose <=> 2 alpha-D-Glucose | EC 3.2.1.20; dG'0 -2.4 +/- 0.6 kcal/mol (openTECR); KEGG R00028; MetaCyc RXN-2141; also called alpha-xylosidase, putative; located in endomembrane system
rxn15011 | maltose glucohydrolase | H2O + Maltose => 2 alpha-D-Glucose | EC 3.2.1.20; dG'0 -2.4 +/- 0.6 kcal/mol (openTECR); KEGG R00028, R06084
rxn15069 | sucrose alpha-glucohydrolase | H2O + Sucrose => alpha-D-Glucose + beta-D-Fructose | EC 3.2.1.20, 3.2.1.26, 3.2.1.48; dG'0 -5.0 +/- 0.7 kcal/mol (eQuilibrator); KEGG R00802, R06088; MetaCyc 3.2.1.48-RXN, RXN-1461; Rhea 33795, 33796, 33797, 33798; also called intestinal sucrase; sucrase; sucrase(invertase); sucrase-isomaltase
rxn26128 | RXN0-5183.c | H2O + Amylotriose <=> Maltose + alpha-D-Glucose | EC 3.2.1.20; MetaCyc RXN0-5183; Rhea 27970, 27971, 27972, 27973
rxn28252 | RXN-1461.d | H2O + Sucrose => alpha-D-Glucose + beta-D-Fructose | EC 3.2.1.20, 3.2.1.26, 3.2.1.48; dG'0 -5.0 +/- 0.7 kcal/mol (eQuilibrator); KEGG R00802, R06088; MetaCyc 3.2.1.48-RXN, RXN-1461; Rhea 33795, 33796, 33797, 33798; also called intestinal sucrase; sucrase; sucrase(invertase); sucrase-isomaltase; obsolete duplicate of rxn15069, rxn28253, rxn28254, rxn28255, rxn28256
rxn28253 | RXN-1461.e | H2O + Sucrose => alpha-D-Glucose + beta-D-Fructose | EC 3.2.1.20, 3.2.1.26, 3.2.1.48; dG'0 -5.0 +/- 0.7 kcal/mol (eQuilibrator); KEGG R00802, R06088; MetaCyc 3.2.1.48-RXN, RXN-1461; Rhea 33795, 33796, 33797, 33798; also called intestinal sucrase; sucrase; sucrase(invertase); sucrase-isomaltase; obsolete duplicate of rxn15069, rxn28252, rxn28254, rxn28255, rxn28256
rxn28254 | RXN-1461.m | H2O + Sucrose => alpha-D-Glucose + beta-D-Fructose | EC 3.2.1.20, 3.2.1.26, 3.2.1.48; dG'0 -5.0 +/- 0.7 kcal/mol (eQuilibrator); KEGG R00802, R06088; MetaCyc 3.2.1.48-RXN, RXN-1461; Rhea 33795, 33796, 33797, 33798; also called intestinal sucrase; sucrase; sucrase(invertase); sucrase-isomaltase; obsolete duplicate of rxn15069, rxn28252, rxn28253, rxn28255, rxn28256
rxn28255 | RXN-1461.n | H2O + Sucrose => alpha-D-Glucose + beta-D-Fructose | EC 3.2.1.20, 3.2.1.26, 3.2.1.48; dG'0 -5.0 +/- 0.7 kcal/mol (eQuilibrator); KEGG R00802, R06088; MetaCyc 3.2.1.48-RXN, RXN-1461; Rhea 33795, 33796, 33797, 33798; also called intestinal sucrase; sucrase; sucrase(invertase); sucrase-isomaltase; obsolete duplicate of rxn15069, rxn28252, rxn28253, rxn28254, rxn28256
rxn28256 | RXN-1461.w | H2O + Sucrose => alpha-D-Glucose + beta-D-Fructose | EC 3.2.1.20, 3.2.1.26, 3.2.1.48; dG'0 -5.0 +/- 0.7 kcal/mol (eQuilibrator); KEGG R00802, R06088; MetaCyc 3.2.1.48-RXN, RXN-1461; Rhea 33795, 33796, 33797, 33798; also called intestinal sucrase; sucrase; sucrase(invertase); sucrase-isomaltase; obsolete duplicate of rxn15069, rxn28252, rxn28253, rxn28254, rxn28255
rxn30130 | Probable alpha-glucosidase FSP2 | H2O + Maltose => 2 D-Glucose | EC 3.2.1.20; dG'0 -3.4 +/- 0.1 kcal/mol (openTECR); KEGG R00028, R06084; MetaCyc RXN-15910; BiGG FSP2_1, MAL12, MAL32, MALT, YGR287C, YIL172C; also called alpha-D-Glucoside glucohydrolase; alpha-glucosidase; maltose glucohydrolase; obsolete duplicate of rxn00022
rxn30805 | RXN-2141 | H2O + alpha-Maltose <=> 2 alpha-D-Glucose | EC 3.2.1.20; dG'0 -2.4 +/- 0.6 kcal/mol (openTECR); KEGG R00028; MetaCyc RXN-2141; also called alpha-xylosidase, putative; located in endomembrane system; maltose glucohydrolase; obsolete duplicate of rxn15010, rxn31207
rxn31207 | alpha-xylosidase, putative; located in endomembrane system | H2O + alpha-Maltose <=> 2 alpha-D-Glucose | EC 3.2.1.20; dG'0 -2.4 +/- 0.6 kcal/mol (openTECR); KEGG R00028; MetaCyc RXN-2141; also called alpha-xylosidase, putative; located in endomembrane system; maltose glucohydrolase; obsolete duplicate of rxn15010, rxn30805
rxn31367 | alpha-xylosidase, putative | H2O + Melibiose <=> D-Glucose + Galactose | EC 3.2.1.20, 3.2.1.22; not balanced as written (CPDFORMERROR)
rxn32594 | maltose glucohydrolase | H2O + Maltose => 2 alpha-D-Glucose | EC 3.2.1.20; dG'0 -2.4 +/- 0.6 kcal/mol (openTECR); KEGG R00028, R06084; obsolete duplicate of rxn15011, rxn32595
rxn32595 | maltose glucohydrolase | H2O + Maltose => 2 alpha-D-Glucose | EC 3.2.1.20; dG'0 -2.4 +/- 0.6 kcal/mol (openTECR); KEGG R00028, R06084; obsolete duplicate of rxn15011, rxn32594
rxn00020 | cellobiose glucohydrolase | H2O + CELB <=> 2 beta-D-Glucose | EC 3.2.1.21; dG'0 -2.4 +/- 0.6 kcal/mol (openTECR); KEGG R00026, R06092; also called beta-D-Glucoside glucohydrolase
rxn00222 | cellobiose glucohydrolase | H2O + CELB => 2 D-Glucose | EC 3.2.1.21, 3.2.1.74; dG'0 -2.4 +/- 0.6 kcal/mol (openTECR); KEGG R00306, R06104; MetaCyc RXN-22894; BiGG BG(CELLB); also called beta-glucosidase (cellobiose)
rxn03402 | beta-D-Glucosyl-2-coumarinate glucohydrolase | D-Glucose + 2-Coumarinate => H2O + beta-D-Glucosyl-2-coumarinate | EC 3.2.1.21; dG'0 -13.8 +/- 0.4 kcal/mol (eQuilibrator); KEGG R04998; MetaCyc RXN-8036
rxn06272 | 1,4-beta-D-Glucan glucohydrolase | H2O => beta-D-Glucose | EC 3.2.1.21, 3.2.1.3; KEGG R02887; also called 1,4-alpha-D-glucan glucohydrolase; 4-alpha-D-glucan glucohydrolase; acid maltase; amyloglucosidase; not balanced as written (MI:C:6/H:10/O:5)
rxn06403 | D-Glucoside glucohydrolase | H2O + D-Glucoside <=> D-Glucose + ROH | EC 3.2.1.21; KEGG R03527
rxn06823 | Cyanoglycoside glucohydrolase | H2O + Cyanoglycoside <=> D-Glucose + Cyanohydrin | EC 3.2.1.21; KEGG R04949
rxn07040 | rxn07040 | H2O => 2 beta-D-Glucose | EC 3.2.1.21; not balanced as written (MI:C:12/H:22/O:11)
rxn09978 | beta-glucosidase (methyl-alpha-D-glucoside) | H2O + alpha-Methyl-D-glucoside <=> D-Glucose + Methanol | EC 3.2.1.21
rxn09979 | beta-glucosidase | H2O + beta-Methylglucoside <=> D-Glucose + Methanol | EC 3.2.1.21
rxn15007 | cellobiose glucohydrolase | H2O + beta-Cellobiose <=> 2 beta-D-Glucose | EC 3.2.1.21; dG'0 -2.4 +/- 0.6 kcal/mol (openTECR); KEGG R00026; MetaCyc RXN-10773; also called cellobiose beta-glucosidase
rxn15033 | cellobiose glucohydrolase | H2O + alpha-Cellobiose <=> 2 alpha-D-Glucose | EC 3.2.1.21; dG'0 -2.4 +/- 0.6 kcal/mol (openTECR); KEGG R00306
rxn15501 | Cyanoglycoside glucohydrolase | H2O + Cyanoglycoside <=> beta-D-Glucose + Cyanohydrin | EC 3.2.1.21; KEGG R04949
rxn15502 | Cyanoglycoside glucohydrolase | H2O + Cyanoglycoside <=> Cyanohydrin + alpha-D-Glucose | EC 3.2.1.21; KEGG R04949
rxn15505 | beta-D-Glucosyl-2-coumarinate glucohydrolase | beta-D-Glucose + 2-Coumarinate => H2O + beta-D-Glucosyl-2-coumarinate | EC 3.2.1.21; dG'0 -13.9 +/- 0.4 kcal/mol (eQuilibrator); KEGG R04998; MetaCyc RXN-8036; Rhea 31223, 31224, 31225, 31226
rxn15506 | beta-D-Glucosyl-2-coumarinate glucohydrolase | 2-Coumarinate + alpha-D-Glucose => H2O + beta-D-Glucosyl-2-coumarinate | EC 3.2.1.21; dG'0 -13.9 +/- 0.4 kcal/mol (eQuilibrator); KEGG R04998
rxn15575 | R06077 | H2O + Cellulose <=> beta-D-Glucose | EC 3.2.1.21; KEGG R06077; also called 1,4-beta-D-Glucan glucohydrolase; not balanced as written (MI:R:-2)
rxn17947 | amygdalase | H2O + Beta-D-glucosides <=> beta-D-Glucose + Non-Glucosylated-Glucose-Acceptors | EC 3.2.1.21; MetaCyc 3.2.1.21-RXN; also called Cellobiase; Gentobiase; amygdalinase; arbutinase
rxn17948 | amygdalase | H2O + Beta-D-glucosides <=> beta-D-Glucose + Non-Glucosylated-Glucose-Acceptors | EC 3.2.1.21; MetaCyc 3.2.1.21-RXN; also called Cellobiase; Gentobiase; amygdalinase; arbutinase; obsolete duplicate of rxn17947, rxn17949, rxn27555
rxn17949 | amygdalase | H2O + Beta-D-glucosides <=> beta-D-Glucose + Non-Glucosylated-Glucose-Acceptors | EC 3.2.1.21; MetaCyc 3.2.1.21-RXN; also called Cellobiase; Gentobiase; amygdalinase; arbutinase; obsolete duplicate of rxn17947, rxn17948, rxn27555
rxn21112 | cellobiose beta-glucosidase | H2O + beta-Cellobiose <=> 2 beta-D-Glucose | EC 3.2.1.21; dG'0 -2.4 +/- 0.6 kcal/mol (openTECR); KEGG R00026; MetaCyc RXN-10773; also called cellobiose glucohydrolase; obsolete duplicate of rxn15007, rxn28164
rxn24067 | RXN-5341.c | H2O + Linamarin => beta-D-Glucose + Acetone cyanhydrin | EC 3.2.1.21; KEGG R10040; MetaCyc RXN-5341
rxn24068 | RXN-5341.w | H2O + Linamarin => beta-D-Glucose + Acetone cyanhydrin | EC 3.2.1.21; KEGG R10040; MetaCyc RXN-5341; obsolete duplicate of rxn24067, rxn28311
rxn25763 | RXN-9674.c | H2O + Lotaustralin => beta-D-Glucose + (2R)-2-Hydroxy-2-methylbutanenitrile | EC 3.2.1.21; KEGG R10039; MetaCyc RXN-9674
rxn27555 | Amygdalase | H2O + Beta-D-glucosides <=> beta-D-Glucose + Non-Glucosylated-Glucose-Acceptors | EC 3.2.1.21; MetaCyc 3.2.1.21-RXN; also called Cellobiase; Gentobiase; amygdalinase; arbutinase; obsolete duplicate of rxn17947, rxn17948, rxn17949
rxn28164 | cellobiose beta-glucosidase | H2O + beta-Cellobiose <=> 2 beta-D-Glucose | EC 3.2.1.21; dG'0 -2.4 +/- 0.6 kcal/mol (openTECR); KEGG R00026; MetaCyc RXN-10773; also called cellobiose glucohydrolase; obsolete duplicate of rxn15007, rxn21112
rxn28311 | RXN-5341.r | H2O + Linamarin => beta-D-Glucose + Acetone cyanhydrin | EC 3.2.1.21; KEGG R10040; MetaCyc RXN-5341; obsolete duplicate of rxn24067, rxn24068
rxn28389 | RXN-8036.r | beta-D-Glucose + 2-Coumarinate => H2O + beta-D-Glucosyl-2-coumarinate | EC 3.2.1.21; dG'0 -13.9 +/- 0.4 kcal/mol (eQuilibrator); KEGG R04998; MetaCyc RXN-8036; Rhea 31223, 31224, 31225, 31226; also called beta-D-Glucosyl-2-coumarinate glucohydrolase; obsolete duplicate of rxn15505, rxn30940, rxn33567, rxn33569
rxn28489 | RXN-9674.r | H2O + Lotaustralin => beta-D-Glucose + (2R)-2-Hydroxy-2-methylbutanenitrile | EC 3.2.1.21; KEGG R10039; MetaCyc RXN-9674; obsolete duplicate of rxn25763
rxn30251 | beta-glucosidase (cellobiose) | H2O + CELB => 2 D-Glucose | EC 3.2.1.21, 3.2.1.74; dG'0 -2.4 +/- 0.6 kcal/mol (openTECR); KEGG R00306, R06104; MetaCyc RXN-22894; BiGG BG(CELLB); also called cellobiose glucohydrolase; obsolete duplicate of rxn00222, rxn32119
rxn30940 | RXN-8036 | beta-D-Glucose + 2-Coumarinate => H2O + beta-D-Glucosyl-2-coumarinate | EC 3.2.1.21; dG'0 -13.9 +/- 0.4 kcal/mol (eQuilibrator); KEGG R04998; MetaCyc RXN-8036; Rhea 31223, 31224, 31225, 31226; also called beta-D-Glucosyl-2-coumarinate glucohydrolase; obsolete duplicate of rxn15505, rxn28389, rxn33567, rxn33569
rxn31688 | BETA-XYLOSIDASE 2 or glycosyl hydrolase family 1 protein or glycosyl hydrolase family 3 protein | H2O + Cyanoglycoside <=> Cyanohydrin + C00293 | EC 3.2.1.21; not balanced as written (CPDFORMERROR)
rxn32005 | RXN-9674 | H2O + Lotaustralin <=> beta-D-Glucose + 2-hydroxy-2-methylbutyronitrile | EC 3.2.1.21
rxn32008 | RXN-9674 | H2O + Lotaustralin <=> beta-D-Glucose + 2-hydroxy-2-methylbutyronitrile | EC 3.2.1.21; obsolete duplicate of rxn32005, rxn32010
rxn32010 | RXN-9674 | H2O + Lotaustralin <=> beta-D-Glucose + 2-hydroxy-2-methylbutyronitrile | EC 3.2.1.21; obsolete duplicate of rxn32005, rxn32008
rxn32119 | cellobiose glucohydrolase | H2O + CELB => 2 D-Glucose | EC 3.2.1.21, 3.2.1.74; dG'0 -2.4 +/- 0.6 kcal/mol (openTECR); KEGG R00306, R06104; MetaCyc RXN-22894; BiGG BG(CELLB); also called beta-glucosidase (cellobiose); obsolete duplicate of rxn00222, rxn30251
rxn32423 | Cyanoglycoside glucohydrolase | H2O + Cyanoglycoside <=> D-Glucose + Cyanohydrin | EC 3.2.1.21; KEGG R04949; obsolete duplicate of rxn06823, rxn32425
rxn32425 | Cyanoglycoside glucohydrolase | H2O + Cyanoglycoside <=> D-Glucose + Cyanohydrin | EC 3.2.1.21; KEGG R04949; obsolete duplicate of rxn06823, rxn32423
rxn33185 | 1,4-beta-D-Glucan glucohydrolase | H2O + Cellulose <=> beta-D-Glucose | EC 3.2.1.21; KEGG R06077; not balanced as written (MI:R:-2); obsolete duplicate of rxn15575, rxn33188
rxn33188 | 1,4-beta-D-Glucan glucohydrolase | H2O + Cellulose <=> beta-D-Glucose | EC 3.2.1.21; KEGG R06077; not balanced as written (MI:R:-2); obsolete duplicate of rxn15575, rxn33185
rxn33567 | beta-D-Glucosyl-2-coumarinate glucohydrolase | beta-D-Glucose + 2-Coumarinate => H2O + beta-D-Glucosyl-2-coumarinate | EC 3.2.1.21; dG'0 -13.9 +/- 0.4 kcal/mol (eQuilibrator); KEGG R04998; MetaCyc RXN-8036; Rhea 31223, 31224, 31225, 31226; obsolete duplicate of rxn15505, rxn28389, rxn30940, rxn33569
rxn33569 | beta-D-Glucosyl-2-coumarinate glucohydrolase | beta-D-Glucose + 2-Coumarinate => H2O + beta-D-Glucosyl-2-coumarinate | EC 3.2.1.21; dG'0 -13.9 +/- 0.4 kcal/mol (eQuilibrator); KEGG R04998; MetaCyc RXN-8036; Rhea 31223, 31224, 31225, 31226; obsolete duplicate of rxn15505, rxn28389, rxn30940, rxn33567
rxn33580 | cellobiose glucohydrolase | H2O + CELB <=> 2 beta-D-Glucose | EC 3.2.1.21; dG'0 -2.4 +/- 0.6 kcal/mol (openTECR); KEGG R00026, R06092; also called beta-D-Glucoside glucohydrolase; obsolete duplicate of rxn00020
rxn37735 | taxiphyllin beta-glucosidase | H2O + Taxiphyllin <=> HCN + beta-D-Glucose + p-Hydroxybenzaldehyde | EC 3.2.1.21
rxn37736 | linustatin beta-diglucosidase | H2O + Linustatin <=> beta-D-Glucose + Linamarin | EC 3.2.1.21; dG'0 -1.6 +/- 0.4 kcal/mol (eQuilibrator)
rxn37737 | neolinustatin beta-diglucosidase | H2O + Neolinustatin <=> beta-D-Glucose + Lotaustralin | EC 3.2.1.21; dG'0 -1.6 +/- 0.4 kcal/mol (eQuilibrator)
rxn37970 | limarase | H2O + Glucosylated-Glucose-Acceptors <=> beta-D-Glucose + Non-Glucosylated-Glucose-Acceptors | EC 3.2.1.21
rxn37973 | 3.2.1.3-RXN.e | H2O => beta-D-Glucose | EC 3.2.1.21, 3.2.1.3; KEGG R02887; also called 1,4-alpha-D-glucan glucohydrolase; 1,4-beta-D-Glucan glucohydrolase; 4-alpha-D-glucan glucohydrolase; acid maltase; not balanced as written (MI:C:6/H:10/O:5); obsolete duplicate of rxn06272
rxn39034 | taxiphyllin beta-glucosidase | H2O + Taxiphyllin <=> HCN + beta-D-Glucose + p-Hydroxybenzaldehyde | EC 3.2.1.21; obsolete duplicate of rxn37735
rxn39035 | linustatin beta-diglucosidase | H2O + Linustatin <=> beta-D-Glucose + Linamarin | EC 3.2.1.21; dG'0 -1.6 +/- 0.4 kcal/mol (eQuilibrator); obsolete duplicate of rxn37736
rxn39036 | neolinustatin beta-diglucosidase | H2O + Neolinustatin <=> beta-D-Glucose + Lotaustralin | EC 3.2.1.21; dG'0 -1.6 +/- 0.4 kcal/mol (eQuilibrator); obsolete duplicate of rxn37737
rxn40710 | unnamed reaction | H2O + Lotaustralin => D-Glucose + (2R)-2-Hydroxy-2-methylbutanenitrile | EC 3.2.1.21; MetaCyc RXN-9674
rxn00817 | melibiose galactohydrolase | H2O + Melibiose => D-Glucose + Galactose | EC 3.2.1.22; dG'0 -2.5 +/- 0.3 kcal/mol (openTECR); KEGG R01101, R06091; MetaCyc ALPHAGALACTOSID-RXN; BiGG DGGH, FSP2_2, GALS3, YBR184W_1, YBR184W_2; Rhea 28663, 28664, 28665, 28666; also called a-galactosidase (melibiose); alpha-D-Glucoside glucohydrolase; alpha-D-glucoside glucohydrase
rxn00818 | Raffinose galactohydrolase | H2O + Melitose <=> Sucrose + Galactose | EC 3.2.1.22; dG'0 -2.2 +/- 1.5 kcal/mol (dGPredictor); KEGG R01103, R06070; BiGG RAFGH, YBR184W_3; Rhea 70275, 70276, 70277, 70278; also called Alpha-galactosidase
rxn00819 | Galactosylglycerol galactohydrolase | H2O + Galactosylglycerol <=> Glycerol + Galactose | EC 3.2.1.22; KEGG R01104; BiGG GGLGH, YBR184W_6; also called Alpha-galactosidase
rxn00890 | 3-O-alpha-D-Galactosyl-1D-myo-inositol galactohydrolase | H2O + Galactinol <=> Galactose + L-Inositol | EC 3.2.1.22; dG'0 -1.3 +/- 0.6 kcal/mol (eQuilibrator); KEGG R01194, R06093; BiGG GALIGH, YBR184W_4; also called 1-alpha-D-Galactosyl-myo-inositol galactohydrolase; Alpha-galactosidase
rxn00977 | Epimelibiose galactohydrolase | H2O + Epimelibiose <=> Galactose + D-Mannose | EC 3.2.1.22; dG'0 -1.8 +/- 0.5 kcal/mol (openTECR); KEGG R01329, R06142; BiGG EPMGH, YBR184W_5; also called Alpha-galactosidase
rxn02093 | Melibiitol galactohydrolase | H2O + Melibiitol <=> Galactose + Sorbitol | EC 3.2.1.22; KEGG R02926; BiGG MELTGH, YBR184W_7; also called Alpha-galactosidase
rxn02583 | Trihexosylceramide galactohydrolase | H2O + Trihexosylceramide <=> LacCer + Galactose | EC 3.2.1.22
rxn02596 | R03634 | H2O + Stachyose <=> Galactose + Melitose | EC 3.2.1.22; dG'0 -2.2 +/- 1.5 kcal/mol (dGPredictor); KEGG R03634, R06152; BiGG GALS4; Rhea 70279, 70280, 70281, 70282; also called a-galactosidase (stachyose); stachyose galactohydrolase
rxn02822 | alpha-galactosidase, putative / melibiase, putative / alpha-D-galactoside galactohydrolase, putative | H2O + Digalactosylceramide <=> Galactose + Cerebroside | EC 3.2.1.22; also called Digalactosylceramide galactohydrolase
rxn03838 | R05549 | H2O + Manninotriose <=> Galactose + Melibiose | EC 3.2.1.22; KEGG R05549, R06096; also called manninotriose galactohydrolase
rxn06701 | alpha-galactosidase, putative / melibiase, putative / alpha-D-galactoside galactohydrolase, putative | H2O + DGDG <=> Galactose + MGDG | EC 3.2.1.22; also called Digalactosyl-diacylglycerol galactohydrolase
rxn07000 | Galactan galactohydrolase | H2O => alpha-D-Galactose | EC 3.2.1.22, 3.2.1.23; KEGG R01105; not balanced as written (MI:C:6/H:10/O:5)
rxn07041 | rxn07041 | H2O => Galactose + L-Inositol | EC 3.2.1.22; not balanced as written (MI:C:12/H:22/O:11)
rxn07062 | rxn07062 | H2O => Galactose + D-Mannose | EC 3.2.1.22; dG'0 -167.2 +/- 1.7 kcal/mol (dGPredictor); not balanced as written (MI:C:12/H:22/O:11)
rxn09983 | a-galactosidase (galactomannan) | Galactose => H2O + Galactomannan | EC 3.2.1.22; not balanced as written (MI:C:-12/H:-22/O:-11)
rxn09984 | a-galactosidase (galactose oligosaccharides) | H2O + Galactose oligosaccharide <=> H+ + Galactose | EC 3.2.1.22; not balanced as written (MI:R:-1|CI:1)
rxn11587 | Digalactosylceramide galactohydrolase | H2O + Digalactosylceramide <=> Galactose + Cerebroside | EC 3.2.1.22; KEGG R04019
rxn11609 | Digalactosyl-diacylglycerol galactohydrolase | H2O + DGDG <=> Galactose + MGDG | EC 3.2.1.22; KEGG R04470
rxn11988 | Trihexosylceramide galactohydrolase | H2O + Trihexosylceramide <=> Galactose + LacCer | EC 3.2.1.22, 3.2.1.47; KEGG R03618; Rhea 21112, 21113, 21114, 21115
rxn15138 | alpha-D-galactosidase | H2O + Melibiose <=> beta-D-Glucose + alpha-D-Galactose | EC 3.2.1.22; dG'0 -1.8 +/- 0.5 kcal/mol (openTECR); MetaCyc ALPHAGALACTOSID-RXN; also called alpha-D-galactoside galactohydrolase; alpha-galactosidase; alpha-galactosidase A; alpha-galactoside galactohydrolase
rxn15139 | melibiose galactohydrolase | H2O + Melibiose <=> alpha-D-Galactose + alpha-D-Glucose | EC 3.2.1.22; dG'0 -1.8 +/- 0.5 kcal/mol (openTECR); KEGG R01101, R06091
rxn15140 | Raffinose galactohydrolase | H2O + Melitose <=> Sucrose + beta D-Galactose | EC 3.2.1.22; KEGG R01103, R06070
rxn15142 | Galactosylglycerol galactohydrolase | H2O + Galactosylglycerol <=> Glycerol + beta D-Galactose | EC 3.2.1.22; dG'0 -2.6 +/- 0.6 kcal/mol (eQuilibrator); KEGG R01104
rxn15143 | Galactosylglycerol galactohydrolase | H2O + Galactosylglycerol <=> Glycerol + alpha-D-Galactose | EC 3.2.1.22; KEGG R01104
rxn15152 | R06093 | H2O + Galactinol <=> L-Inositol + beta D-Galactose | EC 3.2.1.22; dG'0 -2.7 +/- 0.5 kcal/mol (eQuilibrator); KEGG R01194, R06093; also called 1-alpha-D-Galactosyl-myo-inositol galactohydrolase; 3-O-alpha-D-Galactosyl-1D-myo-inositol galactohydrolase;
rxn15153 | R06093 | H2O + Galactinol <=> L-Inositol + alpha-D-Galactose | EC 3.2.1.22; KEGG R01194, R06093; also called 1-alpha-D-Galactosyl-myo-inositol galactohydrolase
rxn15179 | Epimelibiose galactohydrolase | H2O + Epimelibiose <=> alpha-D-Galactose + alpha-D-Mannose | EC 3.2.1.22; dG'0 -1.8 +/- 0.5 kcal/mol (openTECR); KEGG R01329, R06142
rxn15379 | Melibiitol galactohydrolase | H2O + Melibiitol <=> Sorbitol + beta D-Galactose | EC 3.2.1.22; dG'0 -1.0 +/- 0.5 kcal/mol (eQuilibrator); KEGG R02926
rxn15380 | Melibiitol galactohydrolase | H2O + Melibiitol <=> Sorbitol + alpha-D-Galactose | EC 3.2.1.22; KEGG R02926
rxn15415 | Trihexosylceramide galactohydrolase | H2O + Trihexosylceramide <=> beta D-Galactose + LacCer | EC 3.2.1.22; KEGG R03618
rxn15416 | Trihexosylceramide galactohydrolase | H2O + Trihexosylceramide <=> alpha-D-Galactose + LacCer | EC 3.2.1.22; KEGG R03618
rxn15417 | R06152 | H2O + Stachyose <=> Melitose + beta D-Galactose | EC 3.2.1.22; dG'0 -1.9 +/- 0.5 kcal/mol (eQuilibrator); KEGG R03634, R06152
rxn15418 | R06152 | H2O + Stachyose <=> Melitose + alpha-D-Galactose | EC 3.2.1.22; KEGG R03634, R06152; MetaCyc RXN-11501
rxn15444 | Digalactosylceramide galactohydrolase | H2O + Digalactosylceramide <=> beta D-Galactose + Cerebroside | EC 3.2.1.22; KEGG R04019
rxn15445 | Digalactosylceramide galactohydrolase | H2O + Digalactosylceramide <=> alpha-D-Galactose + Cerebroside | EC 3.2.1.22; KEGG R04019
rxn15468 | Digalactosyl-diacylglycerol galactohydrolase | H2O + 2,3-Di-O-acyl-1-O-(6-O-alpha-D-galactosyl-beta-D-galactosyl)-D- glycerol <=> beta D-Galactose + MGDG | EC 3.2.1.22; KEGG R04470
rxn15469 | Digalactosyl-diacylglycerol galactohydrolase | H2O + 2,3-Di-O-acyl-1-O-(6-O-alpha-D-galactosyl-beta-D-galactosyl)-D- glycerol <=> alpha-D-Galactose + MGDG | EC 3.2.1.22; KEGG R04470
rxn15541 | R06096 | H2O + Manninotriose <=> alpha-D-Galactose + Melibiose | EC 3.2.1.22; KEGG R05549, R06096
rxn22382 | alpha-D-galactosidase | H2O + Alpha-D-Galactosides <=> alpha-D-Galactose + RH | EC 3.2.1.22; MetaCyc RXN-12088; also called alpha-D-galactoside galactohydrolase; alpha-galactosidase; alpha-galactosidase A; alpha-galactoside galactohydrolase; not balanced as written (MI:H:-1/O:-1)
rxn22383 | alpha-D-galactosidase | H2O + Alpha-D-Galactosides <=> alpha-D-Galactose + RH | EC 3.2.1.22; MetaCyc RXN-12088; also called alpha-D-galactoside galactohydrolase; alpha-galactosidase; alpha-galactosidase A; alpha-galactoside galactohydrolase; not balanced as written (MI:H:-1/O:-1); obsolete duplicate of rxn22382
rxn31772 | 3-O-alpha-D-Galactosyl-1D-myo-inositol galactohydrolase; | H2O + Galactinol <=> L-Inositol + beta D-Galactose | EC 3.2.1.22; dG'0 -2.7 +/- 0.5 kcal/mol (eQuilibrator); KEGG R01194, R06093; also called 1-alpha-D-Galactosyl-myo-inositol galactohydrolase; obsolete duplicate of rxn15152
rxn32051 | - | H2O + Manninotriose <=> beta D-Galactose + Melibiose | EC 3.2.1.22
rxn32940 | Raffinose galactohydrolase | H2O + Melitose <=> Sucrose + beta D-Galactose | EC 3.2.1.22; KEGG R01103, R06070; obsolete duplicate of rxn15140
rxn33302 | - | H2O + Stachyose <=> Melitose + beta D-Galactose | EC 3.2.1.22; dG'0 -1.9 +/- 0.5 kcal/mol (eQuilibrator); KEGG R03634, R06152; obsolete duplicate of rxn15417
rxn33339 | Alpha-galactosidase | H2O + Melibiose => beta-D-Glucose + beta D-Galactose | EC 3.2.1.22; dG'0 -1.8 +/- 0.5 kcal/mol (openTECR)
rxn33707 | Digalactosylceramide galactohydrolase | H2O + Digalactosylceramide <=> beta D-Galactose + Cerebroside | EC 3.2.1.22; KEGG R04019; obsolete duplicate of rxn15444
rxn34769 | epimelibiose galactohydrolase | H2O + Epimelibiose <=> Galactose + D-Mannose | EC 3.2.1.22; dG'0 -1.8 +/- 0.5 kcal/mol (openTECR); KEGG R01329, R06142; BiGG EPMGH, YBR184W_5; also called Alpha-galactosidase; obsolete duplicate of rxn00977
rxn34772 | galactosylglycerol galactohydrolase | H2O + Galactosylglycerol <=> Glycerol + Galactose | EC 3.2.1.22; KEGG R01104; BiGG GGLGH, YBR184W_6; also called Alpha-galactosidase; obsolete duplicate of rxn00819
rxn34777 | Melibiitol galactohydrolase | H2O + Melibiitol <=> Galactose + Sorbitol | EC 3.2.1.22; KEGG R02926; BiGG MELTGH, YBR184W_7; also called Alpha-galactosidase; obsolete duplicate of rxn02093
rxn34778 | manninotriose galactohydrolase | H2O + Manninotriose <=> Galactose + Melibiose | EC 3.2.1.22; KEGG R05549, R06096; obsolete duplicate of rxn03838
rxn34779 | 3-O-alpha-D-Galactosyl-1D-myo-inositol galactohydrolase | H2O + Galactinol <=> Galactose + L-Inositol | EC 3.2.1.22; dG'0 -1.3 +/- 0.6 kcal/mol (eQuilibrator); KEGG R01194, R06093; BiGG GALIGH, YBR184W_4; also called 1-alpha-D-Galactosyl-myo-inositol galactohydrolase; Alpha-galactosidase; obsolete duplicate of rxn00890
rxn34781 | Raffinose galactohydrolase | H2O + Melitose <=> Sucrose + Galactose | EC 3.2.1.22; dG'0 -2.2 +/- 1.5 kcal/mol (dGPredictor); KEGG R01103, R06070; BiGG RAFGH, YBR184W_3; Rhea 70275, 70276, 70277, 70278; also called Alpha-galactosidase; obsolete duplicate of rxn00818
rxn34785 | stachyose galactohydrolase | H2O + Stachyose <=> Galactose + Melitose | EC 3.2.1.22; dG'0 -2.2 +/- 1.5 kcal/mol (dGPredictor); KEGG R03634, R06152; BiGG GALS4; Rhea 70279, 70280, 70281, 70282; also called a-galactosidase (stachyose); obsolete duplicate of rxn02596
rxn38341 | RXN-11501.d | H2O + Stachyose <=> Melitose + alpha-D-Galactose | EC 3.2.1.22; KEGG R03634, R06152; MetaCyc RXN-11501; obsolete duplicate of rxn15418
rxn40716 | unnamed reaction | H2O + Alpha-D-Galactosides <=> alpha-D-Galactose + Non-Galactosylated-Galactose-Acceptors | EC 3.2.1.22; MetaCyc RXN-12088
rxn01228 | glycosyl hydrolase family 35 protein | H2O + Lactose-6-phosphate <=> Phosphate + LACT | EC 3.2.1.23; dG'0 -3.3 +/- 1.5 kcal/mol (dGPredictor); also called Lactose 6-phosphate galactohydrolase
rxn02409 | R06099 | H2O + LacCer <=> beta D-Galactose + Glucocerebroside | EC 3.2.1.23; KEGG R03355, R06099; also called beta-D-Galactosyl-1,4-beta-D-glucosylceramide galactohydrolase
rxn03273 | 3-Ketolactose galactohydrolase | H2O + 3-Ketolactose <=> beta-D-Glucose + 3-Keto-beta-D-galactose | EC 3.2.1.23; dG'0 -3.1 +/- 0.5 kcal/mol (eQuilibrator); KEGG R04783, R06144; MetaCyc KETOLACTOSE-RXN; also called 3-ketolactose hydrolase
rxn03462 | Gal-beta1->3GalNAc-beta1->4Gal-beta1->4Glc-beta1->1'Cer galactohydrolase | H2O + CPD-19631 <=> Galactose + GA2 | EC 3.2.1.23; KEGG R05112, R05994; also called Gal-beta1->3GalNAc-beta1->4Gal-beta1->4Glc-beta1->1'Cer
rxn06751 | glycosyl hydrolase family 35 protein | H2O + GM1 <=> Galactose + GM2 | EC 3.2.1.23; also called D-Galactosyl-N-acetyl-D-galactosaminyl-(N-acetylneuraminyl)-D-; galactosyl-D-glucosylceramide galactohydrolase
rxn07064 | rxn07064 | H2O => beta-D-Glucose + 3-Keto-beta-D-galactose | EC 3.2.1.23; not balanced as written (MI:C:12/H:20/O:11)
rxn11567 | beta-D-Galactosyl-1,4-beta-D-glucosylceramide galactohydrolase | H2O + LacCer <=> Galactose + Glucocerebroside | EC 3.2.1.23; KEGG R03355, R06099; Rhea 48060, 48061, 48062, 48063
rxn11612 | D-Galactosyl-N-acetyl-D-galactosaminyl-(N-acetylneuraminyl)-D- galactosyl-D-glucosylceramide galactohydrolase | H2O + GM1 <=> Galactose + GM2 | EC 3.2.1.23; KEGG R04633, R06010; Rhea 48048, 48049, 48050, 48051
rxn15402 | R06099 | H2O + LacCer <=> alpha-D-Galactose + Glucocerebroside | EC 3.2.1.23; KEGG R03355, R06099; also called beta-D-Galactosyl-1,4-beta-D-glucosylceramide galactohydrolase
rxn15483 | R06010 | H2O + GM1 <=> beta D-Galactose + GM2 | EC 3.2.1.23; KEGG R04633, R06010; also called D-Galactosyl-N-acetyl-D-galactosaminyl-(N-acetylneuraminyl)-D- galactosyl-D-glucosylceramide galactohydrolase
rxn15484 | R06010 | H2O + GM1 <=> alpha-D-Galactose + GM2 | EC 3.2.1.23; KEGG R04633, R06010; also called D-Galactosyl-N-acetyl-D-galactosaminyl-(N-acetylneuraminyl)-D- galactosyl-D-glucosylceramide galactohydrolase
rxn15513 | Gal-beta1->3GalNAc-beta1->4Gal-beta1->4Glc-beta1->1'Cer galactohydrolase | H2O + CPD-19631 <=> beta D-Galactose + GA2 | EC 3.2.1.23; KEGG R05112, R05994
rxn15514 | Gal-beta1->3GalNAc-beta1->4Gal-beta1->4Glc-beta1->1'Cer galactohydrolase | H2O + CPD-19631 <=> alpha-D-Galactose + GA2 | EC 3.2.1.23; KEGG R05112, R05994